3''-Oxogentamicin A2
KEGG compound C21265

Properties:
- Formula: C17H31N3O11
- Exact mass: 453.1959
- Mol weight: 453.44

Reactions:
- Gentamicin A2 + NAD+ <=> 3''-Oxogentamicin A2 + NADH + H+ (R11290, EC 1.1.1.-)
- 3''-Oxogentamicin A2 + L-Glutamate <=> 3''-Amino-3''-deoxygentamicin A2 + 2-Oxoglutarate (R11291, EC 2.6.1.-)

Pathways:
- Neomycin, kanamycin and gentamicin biosynthesis (map00524)
- Biosynthesis of secondary metabolites (map01110)

Cross-references:
- PubChem: 315661364
